Drug group: Agents for narcolepsy
KEGG drug group DG01971

Class:
Neuropsychiatric agent

Members:
Metamfetamine
D08187  Metamfetamine (INN)
D02242  Methamphetamine hydrochloride (JP18/USP)  <JP/US>
D01296  Methylphenidate hydrochloride (JAN/USP)  <JP/US>
D00744  Pemoline (JAN/USAN/INN)  <JP>
D01832  Modafinil (JAN/USP/INN)  <JP/US>
D03215  Armodafinil (USAN/INN)  <US>
